Proposed mechanism of mechanical stress–induced activation of EGFR pathway in murine tracheal epithelial cells
TNF-α–Converting Enzyme/A Disintegrin and Metalloprotease−17 Mediates Mechanotransduction in Murine Tracheal Epithelial Cells. Tetsuya Shiomi, et al. Am J Respir Cell Mol Biol. 2011 Aug;45(2):376-385. PMC3175563, F6

Proposed mechanism of mechanical stress–induced activation of EGFR pathway in murine tracheal epithelial cells. The compressive stress–induced activation of EGFR depends on the TACE-dependent shedding of EGF-family ligands. The activation of EGFR, signaling via MAP kinase and the Akt pathway, leads to up-regulated gene expression, including select EGF-family ligands. These ligands can initiate a positive feedback loop in an autocrine manner, promoting an amplified and prolonged activation of EGFR. ADAM17, a disintegrin and metalloprotease 17; P, phosphorylation.

Possible Homo sapiens genes, matched automatically to the figure's text: EGFR, EGF, HBEGF, TGFA
Possible Mus musculus genes, matched automatically to the figure's text: Egfr, Egf, Hbegf, Tgfa
